Reaction: N-(9Z-octadecenoyl) ethanolamine (MNXM107386) + H2O (WATER) = (9Z)-octadecenoate (MNXM1364393) + ethanolamine (MNXM218)
Mass and charge balanced.
Compounds:
- N-(9Z-octadecenoyl) ethanolamine (MNXM107386; chebi:71466), C20H39NO2, charge 0, SMILES CCCCCCCC/C=C\CCCCCCCC(=O)NCCO
- H2O (WATER; mnx:WATER), H2O, charge 0, SMILES [H]O[H]
- (9Z)-octadecenoate (MNXM1364393; chebi:30823), C18H33O2, charge -1, SMILES CCCCCCCC/C=C\CCCCCCCC(=O)[O-]
- ethanolamine (MNXM218; chebi:57603), C2H8NO, charge 1, SMILES [NH3+]CCO

The same reaction in each source database:
- MetaCyc: oleoyl ethanolamide + H2O => oleate + ethanolamine
- Rhea: N-(9Z-octadecenoyl) ethanolamine + H2O = ethanolamine + (9Z)-octadecenoate

Names: N-(long-chain-acyl)ethanolamine deacylase
EC numbers: 3.5.1.60 (N-(long-chain-acyl)ethanolamine deacylase)
Source identifiers: MetaCyc RXN-20506, Rhea 45060
MetaNetX MNXR168604
